RHEA:31451: 2 a 1,2-diacyl-sn-glycero-3-phospho-(1'-sn-glycerol) = a cardiolipin + glycerol

Left side:
- 2 x a 1,2-diacyl-sn-glycero-3-phospho-(1'-sn-glycerol) [1,2-diacyl-sn-glycero-3-phospho-(1'-sn-glycerol)(1−)]: CHEBI:64716; formula C8H12O10PR2, charge -1; SMILES *C(=O)OC[C@H](COP(=O)([O-])OC[C@@H](O)CO)OC(*)=O
Right side:
- a cardiolipin [cardiolipin(2−)]: CHEBI:62237; formula C13H16O17P2R4, charge -2; SMILES [1*]C(=O)OC[C@H](COP(=O)([O-])OCC(O)COP(=O)([O-])OC[C@@H](COC([3*])=O)OC([4*])=O)OC([2*])=O
- glycerol: CHEBI:17754; formula C3H8O3, charge 0; SMILES OCC(O)CO
Reaction SMILES (left to right): *C(=O)OC[C@H](COP(=O)([O-])OC[C@@H](O)CO)OC(*)=O.*C(=O)OC[C@H](COP(=O)([O-])OC[C@@H](O)CO)OC(*)=O>>[1*]C(=O)OC[C@H](COP(=O)([O-])OCC(O)COP(=O)([O-])OC[C@@H](COC([3*])=O)OC([4*])=O)OC([2*])=O.OCC(O)CO
Status: approved, chemically balanced.
Gene Ontology function: GO:0008808 cardiolipin synthase activity
Cross-references: EcoCyc CARDIOLIPSYN-RXN; MetaCyc CARDIOLIPSYN-RXN; KEGG R07390
Comment: Reaction catalyzed by cardiolipin synthase.

Enzymes curated in Swiss-Prot (123 proteins, 110 organisms):
- Escherichia coli (strain K12): clsA, Cardiolipin synthase A (P0A6H8; experimental; PMID:1663113); clsB, Cardiolipin synthase B (P0AA84; experimental; PMID:10634942)
- Alkalihalophilus pseudofirmus (strain ATCC BAA-2126 / JCM 17055 / OF4) (Bacillus pseudofirmus): cls, Cardiolipin synthase (O66043; by sequence model)
- Bacillus anthracis: cls2, Cardiolipin synthase 2 (Q81TR2; by sequence model); cls1, Cardiolipin synthase 1 (Q81V75; by sequence model)
- Bacillus cereus (strain ATCC 14579 / DSM 31 / CCUG 7414 / JCM 2152 / NBRC 15305 / NCIMB 9373 / NCTC 2599 / NRRL B-3711): cls2, Cardiolipin synthase 2 (Q81GK4; by sequence model); cls1, Cardiolipin synthase 1 (Q81I00; by sequence model)
- Bacillus subtilis (strain 168): ywiE, Probable cardiolipin synthase YwiE (P45860; by sequence model); clsA, Major cardiolipin synthase ClsA (P71040; by sequence model)
- Buchnera aphidicola subsp. Acyrthosiphon pisum (strain 5A): clsA, Cardiolipin synthase A (B8D966; by sequence model)
- Buchnera aphidicola subsp. Acyrthosiphon pisum (strain APS) (Acyrthosiphon pisum symbiotic bacterium): clsA, Cardiolipin synthase A (P57361; by sequence model)
- Buchnera aphidicola subsp. Acyrthosiphon pisum (strain Tuc7): clsA, Cardiolipin synthase A (B8D7H0; by sequence model)
- Buchnera aphidicola subsp. Baizongia pistaciae (strain Bp): clsA, Cardiolipin synthase A (Q89AL5; by sequence model)
- Buchnera aphidicola subsp. Schizaphis graminum (strain Sg): clsA, Cardiolipin synthase A (Q8K9P9; by sequence model)
- Citrobacter koseri (strain ATCC BAA-895 / CDC 4225-83 / SGSC4696): clsA, Cardiolipin synthase A (A8AG50; by sequence model)
- Clostridium perfringens (strain 13 / Type A): cls, Cardiolipin synthase (P0C2E2; by sequence model)
- Clostridium perfringens (strain ATCC 13124 / DSM 756 / JCM 1290 / NCIMB 6125 / NCTC 8237 / Type A): cls, Cardiolipin synthase (Q0TQG9; by sequence model)
- Clostridium perfringens (strain SM101 / Type A): cls, Cardiolipin synthase (Q0ST20; by sequence model)
- Cronobacter sakazakii (strain ATCC BAA-894) (Enterobacter sakazakii): clsA, Cardiolipin synthase A (A7MNA4; by sequence model)
- Edwardsiella ictaluri (strain 93-146): clsA, Cardiolipin synthase A (C5BDA3; by sequence model)
- Enterobacter sp. (strain 638): clsA, Cardiolipin synthase A (A4WB84; by sequence model)
- Erwinia tasmaniensis (strain DSM 17950 / CFBP 7177 / CIP 109463 / NCPPB 4357 / Et1/99): clsA, Cardiolipin synthase A (B2VKV4; by sequence model)
- Escherichia coli (strain 55989 / EAEC): clsA, Cardiolipin synthase A (B7LHJ4; by sequence model)
- Escherichia coli (strain ATCC 8739 / DSM 1576 / NBRC 3972 / NCIMB 8545 / WDCM 00012 / Crooks): clsA, Cardiolipin synthase A (B1ITK7; by sequence model)
- Escherichia coli (strain K12 / DH10B): clsA, Cardiolipin synthase A (B1XAT9; by sequence model)
- Escherichia coli (strain K12 / MC4100 / BW2952): clsA, Cardiolipin synthase A (C4ZTU1; by sequence model)
- Escherichia coli (strain SE11): clsA, Cardiolipin synthase A (B6I9W2; by sequence model)
- Escherichia coli (strain SMS-3-5 / SECEC): clsA, Cardiolipin synthase A (B1LH51; by sequence model)
- Escherichia coli (strain UTI89 / UPEC): clsA, Cardiolipin synthase A (Q1RCI7; by sequence model)
- Escherichia coli O127:H6 (strain E2348/69 / EPEC): clsA, Cardiolipin synthase A (B7UQD9; by sequence model)
- Escherichia coli O139:H28 (strain E24377A / ETEC): clsA, Cardiolipin synthase A (A7ZL20; by sequence model)
- Escherichia coli O157:H7: clsB, Cardiolipin synthase B (P0AA85; by sequence model); clsA, Cardiolipin synthase A (Q8XCC6; by sequence model)
- Escherichia coli O157:H7 (strain EC4115 / EHEC): clsA, Cardiolipin synthase A (B5YYF4; by sequence model)
- Escherichia coli O17:K52:H18 (strain UMN026 / ExPEC): clsA, Cardiolipin synthase A (B7N460; by sequence model)
- Escherichia coli O1:K1 / APEC: clsA, Cardiolipin synthase A (A1AAH3; by sequence model)
- Escherichia coli O45:K1 (strain S88 / ExPEC): clsA, Cardiolipin synthase A (B7ML01; by sequence model)
- Escherichia coli O6:H1 (strain CFT073 / ATCC 700928 / UPEC): clsA, Cardiolipin synthase A (P0A6H9; by sequence model); clsB, Cardiolipin synthase B (Q8FJN9; by sequence model)
- Escherichia coli O6:K15:H31 (strain 536 / UPEC): clsA, Cardiolipin synthase A (Q0TIC2; by sequence model)
- Escherichia coli O7:K1 (strain IAI39 / ExPEC): clsA, Cardiolipin synthase A (B7NVL8; by sequence model)
- Escherichia coli O8 (strain IAI1): clsA, Cardiolipin synthase A (B7LY04; by sequence model)
- Escherichia coli O81 (strain ED1a): clsA, Cardiolipin synthase A (B7MU36; by sequence model)
- Escherichia coli O9:H4 (strain HS): clsA, Cardiolipin synthase A (A7ZZI5; by sequence model)
- Escherichia fergusonii (strain ATCC 35469 / DSM 13698 / CCUG 18766 / IAM 14443 / JCM 21226 / LMG 7866 / NBRC 102419 / NCTC 12128 / CDC 0568-73): clsA, Cardiolipin synthase A (B7LS29; by sequence model)
- Geobacillus kaustophilus (strain HTA426): cls, Cardiolipin synthase (Q5L1S5; by sequence model)
- Geobacillus sp. (strain WCH70): cls, Cardiolipin synthase (C5D794; by sequence model)
- Geobacillus thermodenitrificans (strain NG80-2): cls, Cardiolipin synthase (A4IL76; by sequence model)
- Halalkalibacterium halodurans (strain ATCC BAA-125 / DSM 18197 / FERM 7344 / JCM 9153 / C-125) (Bacillus halodurans): cls, Cardiolipin synthase (Q9K8Z4; by sequence model)
- Klebsiella pneumoniae subsp. pneumoniae (strain ATCC 700721 / MGH 78578): clsA, Cardiolipin synthase A (A6TAJ7; by sequence model)
- Klebsiella variicola (strain 342) (Klebsiella pneumoniae): clsA, Cardiolipin synthase A (B5XQA9; by sequence model)
- Listeria innocua serovar 6a (strain ATCC BAA-680 / CLIP 11262): cls, Cardiolipin synthase (Q927Z0; by sequence model)
- Listeria monocytogenes serotype 4a (strain HCC23): cls, Cardiolipin synthase (B8DBK8; by sequence model)
- Listeria monocytogenes serotype 4b (strain CLIP80459): cls, Cardiolipin synthase (C1KYS0; by sequence model)
- Listeria monocytogenes serotype 4b (strain F2365): cls, Cardiolipin synthase (Q71WS5; by sequence model)
- Listeria monocytogenes serovar 1/2a (strain ATCC BAA-679 / EGD-e): cls, Cardiolipin synthase (Q8Y4E3; by sequence model)
- Listeria welshimeri serovar 6b (strain ATCC 35897 / DSM 20650 / CCUG 15529 / CIP 8149 / NCTC 11857 / SLCC 5334 / V8): cls, Cardiolipin synthase (A0ALI7; by sequence model)
- Oceanobacillus iheyensis (strain DSM 14371 / CIP 107618 / JCM 11309 / KCTC 3954 / HTE831): cls, Cardiolipin synthase (Q8EM16; by sequence model)
- Pectobacterium atrosepticum (strain SCRI 1043 / ATCC BAA-672) (Erwinia carotovora subsp. atroseptica): clsA, Cardiolipin synthase A (Q6D4S2; by sequence model)
- Pectobacterium carotovorum subsp. carotovorum (strain PC1): clsA, Cardiolipin synthase A (C6DGY3; by sequence model)
- Proteus mirabilis (strain HI4320): clsA, Cardiolipin synthase A (B4EWI7; by sequence model)
- Pseudomonas aeruginosa (strain ATCC 15692 / DSM 22644 / CIP 104116 / JCM 14847 / LMG 12228 / 1C / PRS 101 / PAO1): clsA, Cardiolipin synthase A (Q9HTH0; by sequence model)
- Pseudomonas aeruginosa (strain LESB58): clsA, Cardiolipin synthase A (B7V5T6; by sequence model)
- Pseudomonas aeruginosa (strain UCBPP-PA14): clsA, Cardiolipin synthase A (Q02DW8; by sequence model)
- Pseudomonas entomophila (strain DSM 28517 / CCUG 61470 / CECT 7985 / L48): clsA, Cardiolipin synthase A (Q1I2L0; by sequence model)
- Pseudomonas fluorescens (strain ATCC BAA-477 / NRRL B-23932 / Pf-5): clsA, Cardiolipin synthase A (Q4K3D9; by sequence model)
- Pseudomonas fluorescens (strain SBW25): clsA, Cardiolipin synthase A (C3K1C4; by sequence model)
- Pseudomonas putida (Arthrobacter siderocapsulatus): clsA, Cardiolipin synthase A (P31048; by sequence model)
- Pseudomonas putida (strain ATCC 47054 / DSM 6125 / CFBP 8728 / NCIMB 11950 / KT2440): clsA, Cardiolipin synthase A (Q88C19; by sequence model)
- Pseudomonas putida (strain ATCC 700007 / DSM 6899 / JCM 31910 / BCRC 17059 / LMG 24140 / F1): clsA, Cardiolipin synthase A (A5WB80; by sequence model)
- Pseudomonas putida (strain GB-1): clsA, Cardiolipin synthase A (B0KR91; by sequence model)
- Pseudomonas putida (strain W619): clsA, Cardiolipin synthase A (B1JFN5; by sequence model)
- Pseudomonas syringae pv. syringae (strain B728a): clsA, Cardiolipin synthase A (Q4ZL66; by sequence model)
- Pseudomonas syringae pv. tomato (strain ATCC BAA-871 / DC3000): clsA, Cardiolipin synthase A (Q87TY7; by sequence model)
- Salmonella agona (strain SL483): clsA, Cardiolipin synthase A (B5F4L0; by sequence model)
- Salmonella arizonae (strain ATCC BAA-731 / CDC346-86 / RSK2980): clsA, Cardiolipin synthase A (A9MPD5; by sequence model)
- Salmonella choleraesuis (strain SC-B67): clsA, Cardiolipin synthase A (Q57NS0; by sequence model)
- Salmonella dublin (strain CT_02021853): clsA, Cardiolipin synthase A (B5FU52; by sequence model)
- Salmonella enteritidis PT4 (strain P125109): clsA, Cardiolipin synthase A (B5R3N1; by sequence model)
- Salmonella gallinarum (strain 287/91 / NCTC 13346): clsA, Cardiolipin synthase A (B5R6L2; by sequence model)
- Salmonella heidelberg (strain SL476): clsA, Cardiolipin synthase A (B4TJM2; by sequence model)
- Salmonella newport (strain SL254): clsA, Cardiolipin synthase A (B4SUC9; by sequence model)
- Salmonella paratyphi A (strain AKU_12601): clsA, Cardiolipin synthase A (B5BIA8; by sequence model)
- Salmonella paratyphi A (strain ATCC 9150 / SARB42): clsA, Cardiolipin synthase A (Q5PCS9; by sequence model)
- Salmonella paratyphi B (strain ATCC BAA-1250 / SPB7): clsA, Cardiolipin synthase A (A9MWP9; by sequence model)
- Salmonella paratyphi C (strain RKS4594): clsA, Cardiolipin synthase A (C0Q393; by sequence model)
- Salmonella schwarzengrund (strain CVM19633): clsA, Cardiolipin synthase A (B4TX53; by sequence model)
- Salmonella typhi: clsA, Cardiolipin synthase A (P63799; by sequence model); clsB, Cardiolipin synthase B (Q8Z883; by sequence model)
- Salmonella typhimurium (strain LT2 / SGSC1412 / ATCC 700720): clsA, Cardiolipin synthase A (P63798; by sequence model); clsB, Cardiolipin synthase B (Q8ZQP4; by sequence model)
- Serratia proteamaculans (strain 568): clsA, Cardiolipin synthase A (A8GFA0; by sequence model)
- Shigella boydii serotype 18 (strain CDC 3083-94 / BS512): clsA, Cardiolipin synthase A (B2TZZ4; by sequence model)
- Shigella boydii serotype 4 (strain Sb227): clsA, Cardiolipin synthase A (Q31ZU1; by sequence model)
- Shigella dysenteriae serotype 1 (strain Sd197): clsA, Cardiolipin synthase A (Q32GV1; by sequence model)
- Shigella flexneri: clsB, Cardiolipin synthase B (P59715; by sequence model); clsA, Cardiolipin synthase A (Q83RM8; by sequence model)
- Shigella sonnei (strain Ss046): clsA, Cardiolipin synthase A (Q3Z0W3; by sequence model)
- Sodalis glossinidius (strain morsitans): clsA, Cardiolipin synthase A (Q2NT72; by sequence model)
- Staphylococcus aureus (strain COL): cls2, Cardiolipin synthase 2 (Q5HEB2; by sequence model); cls1, Cardiolipin synthase 1 (Q5HGA3; by sequence model)
- Staphylococcus aureus (strain MRSA252): cls2, Cardiolipin synthase 2 (Q6GEY7; by sequence model); cls1, Cardiolipin synthase 1 (Q6GH88; by sequence model)
- Staphylococcus aureus (strain MSSA476): cls, Cardiolipin synthase (Q6G7M2; by sequence model)
- Staphylococcus aureus (strain MW2): cls, Cardiolipin synthase (P63802; by sequence model)
- Staphylococcus aureus (strain Mu50 / ATCC 700699): cls, Cardiolipin synthase (P63800; by sequence model)
- Staphylococcus aureus (strain N315): cls, Cardiolipin synthase (P63801; by sequence model)
- Staphylococcus epidermidis (strain ATCC 12228 / FDA PCI 1200): cls2, Cardiolipin synthase 2 (Q8CNK3; by sequence model); cls1, Cardiolipin synthase 1 (Q8CPD8; by sequence model)
- Staphylococcus epidermidis (strain ATCC 35984 / DSM 28319 / BCRC 17069 / CCUG 31568 / BM 3577 / RP62A): cls2, Cardiolipin synthase 2 (Q5HMD3; by sequence model); cls1, Cardiolipin synthase 1 (Q5HPM5; by sequence model)
- Trypanosoma brucei brucei (strain 927/4 GUTat10.1): CLS, Cardiolipin synthetase (Q584D1; curator inference; PMID:22451910)
- Wigglesworthia glossinidia brevipalpis: clsA, Cardiolipin synthase A (Q8D2I8; by sequence model)
- Yersinia enterocolitica serotype O:8 / biotype 1B (strain NCTC 13174 / 8081): clsA, Cardiolipin synthase A (A1JQ40; by sequence model)
- Yersinia pestis: clsA, Cardiolipin synthase A (Q8ZEI2; by sequence model)
- Yersinia pestis (strain Pestoides F): clsA, Cardiolipin synthase A (A4TJ85; by sequence model)
- Yersinia pestis bv. Antiqua (strain Angola): clsA, Cardiolipin synthase A (A9R8K8; by sequence model)
- Yersinia pestis bv. Antiqua (strain Antiqua): clsA, Cardiolipin synthase A (Q1C7R0; by sequence model)
- Yersinia pestis bv. Antiqua (strain Nepal516): clsA, Cardiolipin synthase A (Q1CJ46; by sequence model)
- Yersinia pseudotuberculosis serotype I (strain IP32953): clsA, Cardiolipin synthase A (Q66AL9; by sequence model)
- Yersinia pseudotuberculosis serotype IB (strain PB1/+): clsA, Cardiolipin synthase A (B2K3U5; by sequence model)
- Yersinia pseudotuberculosis serotype O:1b (strain IP 31758): clsA, Cardiolipin synthase A (A7FI50; by sequence model)
- Yersinia pseudotuberculosis serotype O:3 (strain YPIII): clsA, Cardiolipin synthase A (B1JKT9; by sequence model)

Literature: PMID:1663113, PMID:10634942
